Relations of Homo sapiens SNORD15B in Comparative Toxicogenomics Database, through Pathway Commons

SNORD15B is affected by 2,3,7,8-tetrachlorodibenzodioxine [PMID 29704546]; CH-223191 [PMID 29704546]; benzo[a]pyrene [PMID 27901495]; bisphenol A [PMID 30903817]; cisplatin [PMID 27392435]; doxorubicin [PMID 29803840].